Organism: Homo sapiens

Receptors in cell-cell communication lists:
- EFNB1 (Ephrin-B1): listed by Baccin 2019 (via LIANA), ConnectomeDB2025, HPMR (via LIANA); most lists have ligand and receptor the other way round; PMID 15777695, 22568954
- EFNB2 (Ephrin-B2): listed by Baccin 2019 (via LIANA), ConnectomeDB2025, HPMR (via LIANA); most lists have ligand and receptor the other way round; PMID 15777695, 22568954
- EFNA3 (Ephrin-A3): listed by Baccin 2019 (via LIANA), OmniPath ligrecextra; most lists have ligand and receptor the other way round
- B4DXG7: listed by OmniPath ligrecextra
- EFNA4 (Ephrin-A4): listed by ConnectomeDB2025; inferred from the human pair; PMID 22568954
- EFNB3 (Ephrin-B3): listed by ConnectomeDB2025; most lists have ligand and receptor the other way round; inferred from the human pair; PMID 22568954

Ligand: EPHB1
Protein name: Ephrin type-B receptor 1